Reaction catalysed:
- adenosine(1067) in 23S rRNA + S-adenosyl-L-methionine = 2'-O-methyladenosine(1067) in 23S rRNA + S-adenosyl-L-homocysteine + H(+)
Rhea reactions: adenosine(1067) in 23S rRNA + S-adenosyl-L-methionine = 2'-O-methyladenosine(1067) in 23S rRNA + S-adenosyl-L-homocysteine + H(+) (RHEA:43212)

Swiss-Prot proteins (3 in 3 organisms):
- Streptomyces actuosus: nshR (P52391)
- Streptomyces azureus: tsnR (P18644)
- Streptomyces laurentii: tsnR (P52393)

This is EC 2.1.1.230, 23S rRNA (adenosine(1067)-2'-O)-methyltransferase.
Other names: 23S rRNA A(1067) 2'-methyltransferase; nosiheptide-resistance methyltransferase; thiostrepton-resistance methylase
Class: Transferases (EC 2.-.-.-) > Transferring one-carbon groups (EC 2.1.-.-) > Methyltransferases (EC 2.1.1.-)
Comments:
- The methylase that is responsible for autoimmunity in the thiostrepton producer Streptomyces azureus, renders ribosomes completely resistant to thiostrepton.
- Formerly EC 2.1.1.66.
